Candidate Mus musculus genes, from OCR of the figure and alias matching: Sult1e1, oh, tp

Caption: Diagram of postulated mode of action for TBBPA‐induced uterine tumors. (1) TBBPA binds to estrogen sulfotransferase (sult1e1); (2) estrogen sulfation pathway is inhibited; (3a) bioavailable estrogen can bind the ER, which translocates to the nucleus and leads to increased expression of estrogen‐responsive genes, (3b) alternative estrogen metabolic pathways (such as CYPs) can generate reactive intermediates that can interact with DNA and cause DNA damage; (4) estrogen‐responsive genes contribute to cellular proliferation of cells, some of which have increased DNA damage and gene mutations. CYPs, cytochrome P450s; ER, estrogen receptor; TBBPA, tetrabromobisphenol A [Colour figure can be viewed at http://wileyonlinelibrary.com]
Paper: Derivation of a no‐significant‐risk‐level for tetrabromobisphenol A based on a threshold non‐mutagenic cancer mode of action. Alison M. Pecquet, et al. J Appl Toxicol. 2018 Jun;38(6):862-878. PMC6099322, F1
Pathway figure: Diagram of postulated mode of action for TBBPA‐induced uterine tumors
